Relations of Homo sapiens SPEM2 in Comparative Toxicogenomics Database, through Pathway Commons
Pathway Commons computed the links between genes from records about chemicals. Many just mean that two genes share a chemical or a treatment in the cited papers.

SPEM2 has its expression controlled by INS [PMID 28628672].
SPEM2 is affected by 3-isobutyl-1-methyl-7H-xanthine [PMID 28628672]; aristolochic acid A [PMID 33212167]; benzo[a]pyrene [PMID 27901495]; bisphenol A [PMID 28628672]; dexamethasone [PMID 28628672]; indometacin [PMID 28628672]; valproic acid [PMID 29154799].